3-hydroxy-4-methyl-proline biosynthesis

Organisms with evidence: Aspergillus rugulosus
Source: MetaCyc
The source copy stores no step order; order and directions below are inferred from shared metabolites.

Identifier: PWY-7648
Pathway class: Other Amino Acid Biosynthesis
Expected taxonomic range: Fungi

Reaction steps:
1. L-leucine + 2-oxoglutarate + oxygen => 5-hydroxy-leucine + succinate + CO2 (EC 1.14.11.-; RXN-16488)
   enzyme: leucine 5-hydroxylase [Aspergillus rugulosus], encoded by EcdK (K0E3U5)
2. 5-hydroxy-leucine + 2-oxoglutarate + oxygen => 5,5-dihydroxy-leucine + succinate + CO2 (EC 1.14.11.-; RXN-16489)
   enzyme: 5-hydroxyleucine 5-hydroxylase [Aspergillus rugulosus], encoded by EcdK (K0E3U5)
3. 5,5-dihydroxy-leucine => 3-methyl-pyrroline-5-carboxylate + 2 H2O + H+ (RXN-16490; spontaneous)
4. 3-methyl-pyrroline-5-carboxylate + NADH + 2 H+ => 4-methyl-proline + NAD+ (RXN-16491)
   no enzyme is linked to this step in the database
5. 4-methyl-proline + NAD(P)H + H+ + oxygen => 3-hydroxy-4-methyl-L-proline + NAD(P)+ + H2O (EC 1.14.13.-; RXN-16492)
   no enzyme is linked to this step in the database

Genes (1): EcdK
